Pharmacological strategies to control endoplasmic reticulum (ER) stress in diseases
The Emerging Roles of Endoplasmic Reticulum Stress in Balancing Immunity and Tolerance in Health and Diseases: Mechanisms and Opportunities. Anqi Li, et al. Front Immunol. 2019;10:3154. PMC7026265, F4

Pharmacological strategies to control endoplasmic reticulum (ER) stress in diseases. The inositol-requiring enzyme 1a (IRE1a) kinase domain can be directly inhibited by small molecule drugs, such as 4μ8c, MKC-3946, and B-I09. These compounds prevent splicing of the Xbp1 messenger RNA (mRNA). STF-08310, a compound selectively inhibiting ER stress-initiated endonuclease activity of IRE1, also prevents further downstream signaling. These compounds could have effect on T cells, B cells, dendritic cells (DCs), macrophages, myeloid-derived suppressor cell (MDSCs), and natural killer (NK) cells. PKR-like ER kinase (PERK) inhibitors are developed to inhibit the enhancement of PERK, and its downstream factors and could be used in targeting T cells, B cells, DCs, and macrophages. In addition, a CHOP-specific inhibitor was developed to prevent the CHOP promotor activation. Melatonin has also been reported to selectively inhibit ATF6. PERK–CHOP pathway could also be blocked by canopy homolog 2 (CNPY2) inhibition. Figure was made with Biorender.

Candidate Homo sapiens genes, from OCR of the figure and alias matching: CNPY2, ATF6, EIF2A, XBP1, ATF4
